Organism: Homo sapiens

Regulation collected from pathway and interaction resources:
1. TP53 (Cellular tumor antigen p53) induces transcription of [this gene product] [TransmiR; PMID 19202062, 20351064, 22936352, 27626692]
2. HIF1A (Hypoxia-inducible factor 1-alpha) induces transcription of [this gene product] [TransmiR; PMID 25129238, 26196183, 26311719]
3. RREB1 (Ras-responsive element-binding protein 1) represses transcription of [this gene product] [TransmiR; PMID 21159816, 22751122, 22936352]
4. MRTFA (Myocardin-related transcription factor A) induces transcription of [this gene product] [TransmiR; PMID 19720868, 21673106]
5. MYOCD (Myocardin) induces transcription of [this gene product] [TransmiR; PMID 19720868, 21673106]
6. PPARG (Peroxisome proliferator-activated receptor gamma) induces transcription of [this gene product] [TransmiR; PMID 24631504, 25704091]
7. SMAD3 (SMAD family member 3) induces transcription of [this gene product] [TransmiR; PMID 21712382, 26311719]
8. ZEB2 (Zinc finger E-box-binding homeobox 2) represses transcription of [this gene product] [TransmiR; PMID 22908280, 25296715]
9. AR (Androgen receptor) represses transcription of [this gene product] [TransmiR; PMID 26304926]
10. BMP4 (Bone morphogenetic protein 4) induces transcription of [this gene product] [TransmiR; PMID 21673106]
11. CEBPB (CCAAT/enhancer-binding protein beta) induces transcription of [this gene product] [TransmiR; PMID 27626488]
12. DDX6 (Probable ATP-dependent RNA helicase DDX6) represses transcription of [this gene product] [TransmiR; PMID 23932921]
13. ESR1 (Estrogen receptor) induces transcription of [this gene product] [TransmiR; PMID 26311719]
14. FOXO1 (Forkhead box protein O1) regulates transcription of [this gene product] [TransmiR; PMID 22936352]
15. IFNB1 (Interferon beta) induces transcription of [this gene product] [TransmiR; PMID 20382746]
16. IFNG (Interferon gamma) induces transcription of [this gene product] [TransmiR; PMID 20382746]
17. JAG1 (Protein jagged-1) induces transcription of [this gene product] [TransmiR; PMID 21685392]
18. KLF2 (Krueppel-like factor 2) induces transcription of [this gene product] [TransmiR; PMID 22327366]
19. KLF4 (Krueppel-like factor 4) represses transcription of [this gene product] [TransmiR; PMID 21673106]
20. NKX2-5 (Homeobox protein Nkx-2.5) induces transcription of [this gene product] [TransmiR; PMID 21505201]
21. NR1H2 (Oxysterols receptor LXR-beta) induces transcription of [this gene product] [TransmiR; PMID 26311719]
22. POU5F1 (POU domain, class 5, transcription factor 1) represses transcription of [this gene product] [TransmiR; PMID 19409607]
23. RARA (Retinoic acid receptor alpha) induces transcription of [this gene product] [TransmiR; PMID 26311719]
24. RELA (Transcription factor p65) induces transcription of [this gene product] [TransmiR; PMID 24548410]
25. RXRA (Retinoic acid receptor RXR-alpha) induces transcription of [this gene product] [TransmiR; PMID 26311719]
26. SMAD4 (SMAD family member 4) induces transcription of [this gene product] [TransmiR; PMID 21712382]
27. SNAI2 (Zinc finger protein SNAI2) represses transcription of [this gene product] [TransmiR; PMID 25249558]
28. SRC (Proto-oncogene tyrosine-protein kinase Src) regulates transcription of [this gene product] [TransmiR; PMID 20351064]
29. SRF (Serum response factor) induces transcription of [this gene product] [TransmiR; PMID 19720868]
30. TGFB1 (Transforming growth factor beta-1 proprotein) induces transcription of [this gene product] [TransmiR; PMID 26165705]
31. TP73 (Tumor protein p73) represses transcription of [this gene product] [TransmiR; PMID 22093444]
32. VDR (Vitamin D3 receptor) induces transcription of [this gene product] [TransmiR; PMID 25762621]
33. ZEB1 (Zinc finger E-box-binding homeobox 1) represses transcription of [this gene product] [TransmiR; PMID 22908280]

Target: hsa-miR-145-3p
Identifier: MIMAT0004601